Complex: BCL2-TP53 complex
Species: Homo sapiens
Database: CORUM
Synonyms: p53-BCL2 complex
Functions: mitochondrion; apoptotic process
Cell line: H1299 cells
Purification: anti bait coimmunoprecipitation
Reference: PMID 12667443

Subunits (2):
- BCL2 (BCL2 apoptosis regulator): Apoptosis regulator Bcl-2
- TP53 (tumor protein p53): Cellular tumor antigen p53
